An enzyme

Reaction:
  [E2 NEDD8-conjugating enzyme]-S-[NEDD8-protein]-yl-L-cysteine + [cullin]-L-lysine = [E2 NEDD8-conjugating enzyme]-L-cysteine + [cullin]-N6-[NEDD8-protein]-yl-L-lysine

Substrates:
  [E2 NEDD8-conjugating enzyme]-S-[NEDD8-protein]-yl-L-cysteine; [cullin]-L-lysine

Products:
  [E2 NEDD8-conjugating enzyme]-L-cysteine; [cullin]-N6-[NEDD8-protein]-yl-L-lysine

The enzyme described above: cullin-RING-type E3 NEDD8 transferase
EC 2.3.2.32
Class: Transferases > Acyltransferases > Aminoacyltransferases
Systematic name: [E2 NEDD8-conjugating enzyme]-S-[NEDD8-protein]-yl-L-cysteine:[cullin] [NEDD8-protein] transferase (isopeptide bond-forming; RING-type)
Also called: RBX1 (gene name)

Comment:
  Some RING-type E3 ubiquitin transferase (EC 2.3.2.27) are not able to bind a substrate protein directly. Instead, they form a complex with a cullin scaffold protein and a substrate recognition module, which is named CRL for Cullin-RING-Ligase. The cullin protein needs to be activated by the ubiquitin-like protein NEDD8 in a process known as neddylation. The transfer of NEDD8 from a NEDD8-specific E2 enzyme onto the cullin protein is a secondary function of the RING-type E3 ubiquitin transferase in the CRL complex. The process requires auxiliary factors that belong to the DCN1 (defective in cullin neddylation 1) family.

Orthologs:
  E3 ubiquitin-protein ligase RBX1 (RBX1, ROC1, K03868): human RBX1; budding yeast HRT1; Arabidopsis AT3G42830, RBX1

History:
  EC 2.3.2.32 created 2017

References:
  Kim AY et al. SCCRO (DCUN1D1) is an essential component of the E3 complex for neddylation. J Biol Chem 283:33211-20 (2008) PMID:18826954
  Kurz T et al. Dcn1 functions as a scaffold-type E3 ligase for cullin neddylation. Mol Cell 29:23-35 (2008) PMID:18206966
  Scott DC et al. A dual E3 mechanism for Rub1 ligation to Cdc53. Mol Cell 39:784-96 (2010) PMID:20832729
  Scott DC et al. Structure of a RING E3 trapped in action reveals ligation mechanism for the ubiquitin-like protein NEDD8. Cell 157:1671-84 (2014) PMID:24949976
  Monda JK et al. Structural conservation of distinctive N-terminal acetylation-dependent interactions across a family of mammalian NEDD8 ligation enzymes. Structure 21:42-53 (2013) PMID:23201271
